ent-8alpha-Hydroxylabd-13-en-15-yl diphosphate
KEGG compound C21656

Properties
  Formula: C20H38O8P2
  Exact mass: 468.2042
  Mol weight: 468.46

Reactions
  ent-8alpha-Hydroxylabd-13-en-15-yl diphosphate <=> Geranylgeranyl diphosphate + H2O (R11820, EC 4.2.1.173)
  ent-8alpha-Hydroxylabd-13-en-15-yl diphosphate <=> ent-13-epi-Manoyl oxide + Diphosphate (R11851, EC 4.2.3.186)

Pathways
  Diterpenoid biosynthesis (map00904)
  Biosynthesis of secondary metabolites (map01110)

Cross-references
  PubChem: 350078233
